CHL1
Type: protein
Organism: Homo sapiens
Identifier: O00533
Protein name: Neural cell adhesion molecule L1-like protein

Targets:
1. CHL1 up-regulates the quantity of ANK1 by relocalization. PMID 7961622
2. CHL1 up-regulates the quantity of ANK2 by relocalization. PMID 7961622
3. CHL1 up-regulates the quantity of ANK3 by relocalization. PMID 7961622